Reaction: glycocholate + Pectins = Pectin-glycocholate complex
Not balanced or not checked.
Compounds:
- glycocholate (MNXM1371202; chebi:29746), C26H42NO6, charge -1, SMILES C[C@H](CCC(=O)NCC(=O)[O-])[C@H]1CC[C@H]2[C@@H]3[C@H](O)C[C@@H]4C[C@H](O)CC[C@]4(C)[C@H]3C[C@H](O)[C@]12C
- Pectins (MNXM163549; biggM:pect), C6H8O6*2, charge 0, SMILES [*]O[C@@H]1[C@H](O)[C@@H](O)[C@@H]([*])O[C@@H]1C(=O)O
- Pectin-glycocholate complex (MNXM165065; biggM:pectingchol)

The same reaction in each source database:
- BiGG: Pectin-glycocholate complex = H+ + Glycocholate + Pectins

Names: Binding of pectins with glycocholate in the intestinal lumen, reducing serum cholsterol levels.

Source identifiers: BiGG PECGCHLe
MetaNetX MNXR102464
